nitrate reduction II (assimilatory) (MetaCyc pathway)

3 reactions in ModelSEED biochemistry, ordered through shared intermediates.

1. ATP + NH3 + L-Glutamate <=> ADP + Phosphate + L-Glutamine + H+
  L-Glutamate:ammonia ligase (ADP-forming), rxn00187; EC 6.3.1.2; dG'0 -4.1 +/- 0.6 kcal/mol (openTECR)
2. NADH + 2 H+ + Nitrate => H2O + NAD + Nitrite
  nitrite:NAD+ oxidoreductase, rxn00571; EC 1.6.6.1, 1.7.1.1, 1.7.1.2
3. 2 H2O + NH3 + 6 Oxidized-ferredoxins <=> 7 H+ + Nitrite + 6 Reduced-ferredoxins
  ferredoxin-nitrite reductase, rxn19701; EC 1.7.7.1

Classes: Nitrate Reduction; Nitrogen Compound Metabolism; Inorganic Nutrient Metabolism; Degradation/Utilization/Assimilation

Contains: L-glutamine biosynthesis I